SUV39H1 (suppressor of variegation 3-9 homolog 1 (Drosophila))
Signalling relations curated in SPIKE. Organism: Homo sapiens.

Member of: H3K9 methyltransferases (family); p130*/E2F4/DP2*/_br_Sin3B/HDAC1/SUV39H1 (complex); eNoSC (complex)
Upstream: SIRT1 activates (+) SUV39H1 by deacetylation [Vaquero 2007, PMID 18004385]
Upstream: PAF1 activates (+) SUV39H1 by physical interaction [Yang 2010, PMID 19906718]
Downstream: SUV39H1 activates (+) the regulation of H3K9-met by H3K9-unmet by methylation, acting on H3K9-unmet [Shi 2007, PMID 17909537]
Downstream: SUV39H1 inhibits (-) H3 by methylation, acting on H3C7 [Goodarzi 2009, PMID 19442252]
Interacts with: MBD1 (IP) [PMID 12711603, 16713569]; BCL11B [PMID 17245431]; HDAC2 (Y2H) [PMID 17145710]; RRP8 (IP) [PMID 18485871]; PML (Y2H) [PMID 17145710]; HDAC1 (Y2H) [PMID 12711603, 17145710]; H2BC15 (Y2H) [PMID 17145710]; RB1 (IP) [PMID 16189514]; H3C1 [PMID 11242053]; CBX5 (IP) [PMID 12711603, 16189514]; RBBP4 (IP) [PMID 16189514]